Ligand: GDC-0152
Type: synthetic organic

Targets:
baculoviral IAP repeat containing 2 [BIRC2] (antagonist; pKi 7.8; human; PMID 22413863)
baculoviral IAP repeat containing 3 [BIRC3] (antagonist; pKi 7.4; human; PMID 22413863)
baculoviral IAP repeat containing 7 [BIRC7] (antagonist, family selective; pKi 7.8; human; PMID 22413863)
X-linked inhibitor of apoptosis [XIAP] (antagonist; pKi 7.6; human; PMID 22413863)